RYK (Homo sapiens): relations recorded in Comparative Toxicogenomics Database

RYK is affected by Aflatoxin B2 alpha [PMID 30157460]; Arsenic Trioxide [PMID 15761015]; aflatoxin B1 [PMID 30157460]; aristolochic acid A [PMID 33212167]; atrazine [PMID 22378314]; benzo[a]pyrene [PMID 30157460]; benzo[a]pyrene diol epoxide I [PMID 19150397]; cisplatin [PMID 27392435]; copper(II) sulfate [PMID 19549813]; coumestrol [PMID 19167446]; dicrotophos [PMID 28302478]; ethanol [PMID 29432896]; quercetin [PMID 21632981]; rigosertib [PMID 25472472]; sunitinib [PMID 31533062]; valproic acid [PMID 25979313]; vorinostat [PMID 27188386].